Valine, Leucine, and Isoleucine Metabolism in Escherichia coli O55:H7 str. CB9615
Subsystem of iG2583_1286, a genome-scale metabolic model of Escherichia coli O55:H7 str. CB9615. It holds 16 reactions and 15 genes.

reaction | equation | compartment | EC | gene rule | PMID
Dihydroxy-acid dehydratase (2,3-dihydroxy-3-methylbutanoate) | (R)-2,3-Dihydroxy-3-methylbutanoate → 3-Methyl-2-oxobutanoate + H2O | cytosol | 4.2.1.9 | ilvD | -
2-isopropylmalate synthase | 3-Methyl-2-oxobutanoate + Acetyl-CoA + H2O → 3-Carboxy-3-hydroxy-4-methylpentanoate + Coenzyme A + H+ | cytosol | 2.3.3.13 | leuA | -
2-isopropylmalate hydratase | 2-Isopropylmaleate + H2O ⇌ 3-Carboxy-3-hydroxy-4-methylpentanoate | cytosol | 4.2.1.33 | leuD and leuC | -
Valine transaminase | 2-Oxoglutarate + L-Valine ⇌ 3-Methyl-2-oxobutanoate + L-Glutamate | cytosol | 2.6.1.42, 2.6.1.6 | ilvE | -
Valine-pyruvate aminotransferase | 3-Methyl-2-oxobutanoate + L-Alanine ⇌ Pyruvate + L-Valine | cytosol | 2.6.1.66 | avtA | -
2-aceto-2-hydroxybutanoate synthase | 2-Oxobutanoate + H+ + Pyruvate → (S)-2-Aceto-2-hydroxybutanoate + CO2 | cytosol | 2.2.1.6 | (ilvN and ilvB) or (ilvI and ilvH) | -
Ketol-acid reductoisomerase (2-Acetolactate) | (S)-2-Aceto-2-hydroxybutanoate + H+ + Nicotinamide adenine dinucleotide phosphate - reduced ⇌ (R)-2,3-Dihydroxy-3-methylpentanoate + Nicotinamide adenine dinucleotide phosphate | cytosol | 1.1.1.86 | ilvC | -
Dihydroxy-acid dehydratase (2,3-dihydroxy-3-methylpentanoate) | (R)-2,3-Dihydroxy-3-methylpentanoate → (S)-3-Methyl-2-oxopentanoate + H2O | cytosol | 4.2.1.9 | ilvD | -
Isoleucine transaminase | 2-Oxoglutarate + L-Isoleucine ⇌ (S)-3-Methyl-2-oxopentanoate + L-Glutamate | cytosol | 2.6.1.42 | ilvE | -
Leucine transaminase (irreversible) | 4-Methyl-2-oxopentanoate + L-Glutamate → 2-Oxoglutarate + L-Leucine | cytosol | 2.6.1.42, 2.6.1.6, 2.6.1.67 | ilvE or tyrB | -
Acetolactate synthase | H+ + 2 Pyruvate → (S)-2-Acetolactate + CO2 | cytosol | 2.2.1.6 | (ilvN and ilvB) or (ilvI and ilvH) | -
Ketol-acid reductoisomerase (2,3-dihydroxy-3-methylbutanoate) | (R)-2,3-Dihydroxy-3-methylbutanoate + Nicotinamide adenine dinucleotide phosphate ⇌ (S)-2-Acetolactate + H+ + Nicotinamide adenine dinucleotide phosphate - reduced | cytosol | 1.1.1.86, 1.1.1.383 | ilvC | -
3-isopropylmalate dehydrogenase | 3-Carboxy-2-hydroxy-4-methylpentanoate + Nicotinamide adenine dinucleotide → 3-Carboxy-4-methyl-2-oxopentanoate + H+ + Nicotinamide adenine dinucleotide - reduced | cytosol | 1.1.1.85 | leuB | -
2-Oxo-4-methyl-3-carboxypentanoate decarboxylation | 3-Carboxy-4-methyl-2-oxopentanoate + H+ → 4-Methyl-2-oxopentanoate + CO2 | cytosol | 1.1.1.85 | none (spontaneous) | -
3-isopropylmalate dehydratase | 3-Carboxy-2-hydroxy-4-methylpentanoate ⇌ 2-Isopropylmaleate + H2O | cytosol | 4.2.1.33 | leuD and leuC | -
L-threonine deaminase | L-Threonine → 2-Oxobutanoate + Ammonium | cytosol | 4.3.1.19 | tdcB or ilvA | -

Genes: ilvN, ilvB, ilvI, ilvH, ilvD, ilvE, leuB, leuD, leuC, leuA, tyrB, ilvC, tdcB, ilvA, avtA